SynGO synapse annotation of Ogt
Organism: Rattus norvegicus
Type: Gene Ontology causal activity model
Rationale: Fig. 5 D shows synapses in the molecular layer. Many particles are seen in the presynaptic terminals. Particles are also seen in the postsynaptic terminal. Fig. 6 A provides a quantitative analysis of the subcellular distribution of OGT with labelling of presynaptic and postsynaptic terminals. Fig. 2 A shows an immunoblot of cerebellar lysate with anti-OGT antibody labelling a single band of 110 kDa. 12/01/2021 Dnyanada: The protein is also expressed in the presynaptic terminal (linked SynGO ID: 4522).. Experimental description: Cerebellum was extirpated from Wistar rats (male, 9-11 weeks...). /p. 195
Gene products: Ogt

Annotated activities:
1. activity of Ogt [electron microscopy, immunodetection assay: PMID 12618343]
   occurs in: postsynaptic cytosol (part of cerebellar granule cell to Purkinje cell synapse) [PMID 12618343]

2. activity of Ogt [electron microscopy, immunodetection assay: PMID 12618343]
   occurs in: postsynaptic cytosol (part of glutamatergic synapse (part of cerebellum)) [PMID 12618343]